MNXR111011: pyranoside:acceptor oxidoreductase

Reaction: Reduced acceptor + 3-Dehydropyranoside = Pyranoside + Acceptor
Not balanced or not checked.
Compounds:
- Reduced acceptor (MNXM1102419; keggC:C00030)
- 3-Dehydropyranoside (MNXM728949; keggC:C15595)
- Pyranoside (MNXM727752; keggC:C15594)
- Acceptor (MNXM8975; keggC:C00028)
EC numbers: 1.1.99.29 (pyranose dehydrogenase (acceptor))

The same reaction in each source database:
- KEGG R07348 (pyranoside:acceptor oxidoreductase): Pyranoside + Acceptor <=> 3-Dehydropyranoside + Reduced acceptor
